Leukotriene C4
Oryctolagus cuniculus, Comparative Toxicogenomics Database, MeSH D017997

Interactions in context:
- ABCC1 protein results in increased export of Leukotriene C4 (PMID 17404811)
- [IL6 protein co-treated with TNF protein co-treated with IL1B protein] promotes the reaction [ABCC1 protein results in increased export of Leukotriene C4] (PMID 17404811)
- [IL6 protein results in increased expression of ABCC1 protein] which results in increased export of Leukotriene C4 (PMID 17404811)
- Probenecid inhibits the reaction [ABCC1 protein results in increased export of Leukotriene C4] (PMID 17404811)
- Sodium Azide inhibits the reaction [ABCC1 protein results in increased export of Leukotriene C4] (PMID 17404811)
- [TNF protein results in increased expression of ABCC1 protein] which results in increased export of Leukotriene C4 (PMID 17404811)
- ABCC2 protein affects the transport of Leukotriene C4 (PMID 9614209)
- Leukotriene C4 inhibits the reaction [ABCC2 protein affects the transport of estradiol-17 beta-glucuronide] (PMID 9614209)
